CRHR1: pathway-derived functional interactions
Reactome functional interaction network. Organism: Homo sapiens.

CRHR1 is acted on by [catalysis, same complex, shared input] GNAS, GNB1, GNG2.
CRHR1 is acted on by [catalysis, shared input] ADORA2B.
CRHR1 is functionally linked, without direction, to [same complex, shared input] CRH, UCN.